Regulator: BHLHE40
Type: protein
Organism: Homo sapiens
Identifier: O14503
Protein name: Class E basic helix-loop-helix protein 40

Targets:
- BHLHE40 represses the expression of BHLHE40 by transcriptional regulation (indirect). PMID 14672706
- BHLHE40 represses the expression of BHLHE41 by transcriptional regulation (indirect). PMID 14672706
- BHLHE40 represses the expression of PER2 by transcriptional regulation (indirect). PMID 14672706